BCD1 (SGD:S000001082)
Organism: Saccharomyces cerevisiae S288C
Type: Gene Ontology causal activity model

Annotated activities:
- BCD1 acts in sno(s)RNA metabolic process [mutant phenotype: PMID 12837249]
- BCD1 acts in box C/D snoRNP assembly [direct assay: PMID 31537647]
- BCD1 acts in ribosome biogenesis [direct assay: PMID 31537647]
- BCD1 has snoRNA binding [direct assay: PMID 31537647]
- BCD1 has zinc ion binding [automatically integrated combinatorial: PMID 30358795]
Other statements:
- BCD1 (located in cytoplasm) [high throughput direct assay: PMID 14562095]
- BCD1 (located in nucleus) [high throughput direct assay: PMID 14690591]